Ligand: Maprotiline
Organism: Homo sapiens

Receptors in cell-cell communication lists:
- ADRA1A (Alpha-1A adrenergic receptor): listed by MetaLinksDB; metabolite binding; score 853; metabolite inhibition
- ADRA1B (Alpha-1B adrenergic receptor): listed by MetaLinksDB; metabolite binding; score 327
- ADRA1D (Alpha-1D adrenergic receptor): listed by MetaLinksDB; metabolite binding; score 574
- ADRA2A (Alpha-2A adrenergic receptor): listed by MetaLinksDB; metabolite binding; score 854; metabolite inhibition
- ADRA2C (Alpha-2C adrenergic receptor): listed by MetaLinksDB; metabolite binding; score 368
- CHRM1 (Muscarinic acetylcholine receptor M1): listed by MetaLinksDB; metabolite binding; score 871; metabolite inhibition
- CHRM2 (Muscarinic acetylcholine receptor M2): listed by MetaLinksDB; metabolite binding; score 828; metabolite inhibition
- CHRM3 (Muscarinic acetylcholine receptor M3): listed by MetaLinksDB; metabolite binding; score 880; metabolite inhibition
- CHRM4 (Muscarinic acetylcholine receptor M4): listed by MetaLinksDB; metabolite binding; score 892; metabolite inhibition
- CHRM5 (Muscarinic acetylcholine receptor M5): listed by MetaLinksDB; metabolite binding; score 886; metabolite inhibition
- DRD2 (Dopamine receptor D2): listed by MetaLinksDB; metabolite binding; score 879
- DRD3 (Dopamine receptor D3): listed by MetaLinksDB; metabolite binding; score 452
- DRD5 (Dopamine receptor D5): listed by MetaLinksDB; metabolite binding; score 463
- HRH1 (Histamine H1 receptor): listed by MetaLinksDB; metabolite binding; score 974; metabolite inhibition
- HRH2 (Histamine H2 receptor): listed by MetaLinksDB; metabolite binding; score 552
- HRH3 (Histamine H3 receptor): listed by MetaLinksDB; metabolite binding; score 388
- HTR2B (5-hydroxytryptamine receptor 2B): listed by MetaLinksDB; metabolite binding; score 474
- HTR2C (5-hydroxytryptamine receptor 2C): listed by MetaLinksDB; metabolite binding; score 942
- HTR6 (5-hydroxytryptamine receptor 6): listed by MetaLinksDB; metabolite binding; score 504
- HTR7 (5-hydroxytryptamine receptor 7): listed by MetaLinksDB; metabolite binding; score 862; metabolite inhibition
- SLC6A2 (Sodium-dependent noradrenaline transporter): listed by MetaLinksDB; metabolite inhibition; score 971
- SLC6A3 (Sodium-dependent dopamine transporter): listed by MetaLinksDB; metabolite inhibition; score 716
- SLC6A4 (Sodium-dependent serotonin transporter): listed by MetaLinksDB; metabolite inhibition; score 856